MNXR105190: L-Valine exchange

Reaction: L-valine [side 1] = L-valine [side 2]
Mass and charge balanced. Transport between compartments.
Compounds:
- L-valine (MNXM199; chebi:57762), C5H11NO2, charge 0, SMILES CC(C)[C@H]([NH3+])C(=O)[O-]

The same reaction in each source database:
- BiGG EX_val__L_e (L-Valine exchange): L-Valine [model boundary] = L-Valine [extracellular]
- BiGG SK_val__L_c (Sink val L): L-Valine [model boundary] = L-Valine [cytosol]
- BiGG VALt5m (Valine reversible mitochondrial transport): L-Valine [mitochondrion] = L-Valine [cytosol]
- BiGG VALtec (L-valine transport via diffusion (extracellular to cytosol)): L-Valine [cytosol] = L-Valine [extracellular]
- BiGG VALtex (L-valine transport via diffusion (extracellular to periplasm)): L-Valine [periplasm] = L-Valine [extracellular]
- MetaCyc TRANS-RXN0-269: L-valine [outside] => L-valine [inside]
- Rhea 29703: L-valine(in) = L-valine(out)
- SABIO-RK 13468: L-Valine [inside] <=> L-Valine [outside]
- ModelSEED rxn05245 (TRANS-RXNBWI-115362.ce.maizeexp.VAL_VAL; Branched chain amino acid:H+ symporter (Valine); EX_val_L_e; L-valine transport via diffusion; TRANS-RXN0-269.cp): L-Valine [outside] = L-Valine [inside]
- ModelSEED rxn09375 (L-valine transport via diffusion (extracellular to periplasm); Branched chain amino acid:H+ symporter (Valine); EX_val_L_e; L-valine transport via diffusion; TRANS-RXN0-269.cp; VALtex): L-Valine [inside] = L-Valine [outside]
- ModelSEED rxn29139 (TRANS-RXN0-269.cp; Branched chain amino acid:H+ symporter (Valine); EX_val_L_e; L-valine transport via diffusion): L-Valine [inside] = L-Valine [outside]
- ModelSEED rxn33518 (Branched chain amino acid:H+ symporter (Valine); EX_val_L_e; L-valine transport via diffusion; TRANS-RXN0-269.cp; TR_met1180_c_p): L-Valine [inside] = L-Valine [outside]
- ModelSEED rxn33520 (Branched chain amino acid:H+ symporter (Valine); EX_val_L_e; L-valine transport via diffusion; TRANS-RXN0-269.cp; TR_met1180_c_m): L-Valine [inside] = L-Valine [outside]
- VMH VAL_Ltex: L-valine [extracellular] => L-valine [periplasm]
- VMH VALt5m: L-valine [cytosol] => L-valine [mitochondrion]
- VMH VALtec: L-valine [extracellular] => L-valine [cytosol]
- VMH VALtecpp: L-valine [periplasm] => L-valine [cytosol]
- VMH r1140: L-valine [lysosome] => L-valine [cytosol]
